C1a-C1b:*-C5a:C1c-C1b; C1c-C1b:C5a-*:C1a+C6a-C1b+C6a; C5a-C5a:C1c+*-*+C1b:O5a+S2a-O5a+S2a
KEGG reaction class RC00395 (atom-type changes at the reaction centre, the different atoms and the matched atoms)

Substrate-product pairs:
  Succinyl-CoA / (R)-Methylmalonyl-CoA

Reactions:
  (R)-Methylmalonyl-CoA <=> Succinyl-CoA (R00833)

Pathways:
  Valine, leucine and isoleucine degradation (rn00280)
  Glyoxylate and dicarboxylate metabolism (rn00630)
  Propanoate metabolism (rn00640)
  Other carbon fixation pathways (rn00720)
  Metabolic pathways (rn01100)
  Microbial metabolism in diverse environments (rn01120)
  Carbon metabolism (rn01200)

Orthologs:
  methylmalonyl-CoA mutase [EC:5.4.99.2] (K01847)
  methylmalonyl-CoA mutase, N-terminal domain [EC:5.4.99.2] (K01848)
  methylmalonyl-CoA mutase, C-terminal domain [EC:5.4.99.2] (K01849)
